Relations of Homo sapiens PDP2 in Comparative Toxicogenomics Database, through Pathway Commons
This database curates links between chemicals and genes. Its gene-to-gene pairs are inferred by rule, often only because both genes are linked to the same chemical, so the cited papers may not show a direct effect.

PDP2 is affected by 2,3,7,8-tetrachlorodibenzodioxine [PMID 20106945, 20959002, 21215274, 21632981, 33387578]; 5-methyl-4-oxido-2-pyrazin-4-iumcarboxylic acid [PMID 25352640]; BKM120 [PMID 36139627]; Butylbenzyl phthalate [PMID 31629899]; CGP 52608 [PMID 28238834]; Resveratrol [PMID 23557933]; aflatoxin B1 [PMID 20106945]; all-trans-retinoic acid [PMID 33167477]; ampicillin [PMID 21632981]; avobenzone [PMID 31016361]; benzo[a]pyrene [PMID 20106945, 21632981]; benzo[a]pyrene diol epoxide I [PMID 20382639]; bisphenol A [PMID 28505145, 31601247]; cisplatin [PMID 27594783]; crocidolite asbestos [PMID 29523930]; cyclosporin A [PMID 20106945, 25562108]; dexamethasone [PMID 25047013]; diazinon [PMID 22964155]; dicrotophos [PMID 28302478]; doxorubicin [PMID 29803840]; ethyl methanesulfonate [PMID 23649840]; formaldehyde [PMID 20655997, 23649840]; leflunomide [PMID 24136188, 28988120, 29427785]; methyl methanesulfonate [PMID 23649840]; methylarsonous acid [PMID 24625837].
PDP2 is affected by quercetin [PMID 21632981]; quinolin-8-ol [PMID 21632981]; sotorasib [PMID 36139627]; sunitinib [PMID 31533062]; trametinib [PMID 36139627]; urethane [PMID 28818685].
PDP2 is in a complex with RORA.